Pathway: biotin biosynthesis
Organism: Staphylococcus carnosus (strain TM300)

Class: Cofactor biosynthesis

Sub-pathway: biotin from 7,8-diaminononanoate
Step 2 of 2: Biotin synthase, gene bioB (Sca_2002), UniProt B9DKN5, EC 2.8.1.6
  (4R,5S)-dethiobiotin + (sulfur carrier)-SH + 2 reduced [2Fe-2S]-[ferredoxin] + 2 S-adenosyl-L-methionine = (sulfur carrier)-H + biotin + 2 5'-deoxyadenosine + 2 L-methionine + 2 oxidized [2Fe-2S]-[ferredoxin] [RHEA:22060]
  Cofactors: [4Fe-4S] cluster, [2Fe-2S] cluster
  Function: Catalyzes the conversion of dethiobiotin (DTB) to biotin by the insertion of a sulfur atom into dethiobiotin via a radical-based mechanism.
  Evidence for the pathway: by sequence model
